One subsystem of Gautam2020-Metabolic network of Thermotoga sp. Strain RQ7 (BioModels BIOMD0000001092), a genome-scale metabolic model of Thermotoga sp. RQ7: 3 reactions and 1 gene.
The model assigns no subsystems; reactions are grouped by the KEGG pathway of their KEGG reaction, so a group may be only a fragment of its pathway.

1. Valine transaminase, EC 2.6.1.42, 2.6.1.6
   2_Oxoglutarate + L-Valine ⇌ 3-Methyl-2-oxobutanoate + L-Glutamate  (cytosol)
   Genes: TRQ7_RS00485
   Rhea 24813, 24816; KEGG R01214; MetaNetX MNXR96230

2. Leucine transaminase, EC 2.6.1.42, 2.6.1.6, 2.6.1.67
   2_Oxoglutarate + L-Leucine ⇌ 4-Methyl-2-oxopentanoate + L-Glutamate  (cytosol)
   Genes: TRQ7_RS00485
   Rhea 18323, 18324; KEGG R01090; MetaNetX MNXR96229

3. Isoleucine transaminase, EC 2.6.1.42
   2_Oxoglutarate + L-Isoleucine ⇌ (S)-3-Methyl-2-oxopentanoate + L-Glutamate  (cytosol)
   Genes: TRQ7_RS00485
   Rhea 24803, 24802; KEGG R02199; MetaNetX MNXR96228

Subsystem: Glucosinolate biosynthesis